MIR4287 (Homo sapiens): relations recorded in Comparative Toxicogenomics Database

MIR4287 is affected by sodium arsenite [PMID 28972549].